MNXR199984: reaction in the MetaNetX namespace

Reaction: 2 12-oxo-trans-10-dodecenoic acid + O2 = 2 traumatic acid
Mass and charge balanced.
Compounds:
- 12-oxo-trans-10-dodecenoic acid (MNXM4950; chebi:19144), C12H20O3, charge 0, SMILES O=C/C=C/CCCCCCCCC(=O)O
- O2 (MNXM735438; chebi:15379), O2, charge 0, SMILES O=O
- traumatic acid (MNXM87648; chebi:545687), C12H20O4, charge 0, SMILES O=C(O)/C=C/CCCCCCCCC(=O)O

The same reaction in each source database:
- MetaCyc RXN-23336: 2 traumatin + dioxygen => 2 traumatate + 2 H+
